One subsystem of iE2348C_1286, a genome-scale metabolic model of Escherichia coli O127:H6 str. E2348/69: 320 reactions and 222 genes (part 1 of 3).

1. Acetoacetate transport via proton symport  (periplasm)
   Acetoacetate [periplasm] + H+ [periplasm] <-> Acetoacetate [cytosol] + H+ [cytosol]
   Genes: E2348C_RS12700
   MetaNetX MNXR95207

2. Phosphatidylethanolamine transport via ABC system (n-C18:0, periplasm)
   ATP [cytosol] + H2O [cytosol] + Phosphatidylethanolamine (dioctadecanoyl, n-C18:0) [cytosol] -> ADP [cytosol] + H+ [cytosol] + Phosphatidylethanolamine (dioctadecanoyl, n-C18:0) [periplasm] + Phosphate [cytosol]
   Genes: E2348C_RS04820
   MetaNetX MNXR102450

3. Phosphatidylethanolamine transport via ABC system (n-C18:1, periplasm)
   ATP [cytosol] + H2O [cytosol] + Phosphatidylethanolamine (dioctadec-11-enoyl, n-C18:1) [cytosol] -> ADP [cytosol] + H+ [cytosol] + Phosphatidylethanolamine (dioctadec-11-enoyl, n-C18:1) [periplasm] + Phosphate [cytosol]
   Genes: E2348C_RS04820
   MetaNetX MNXR102459

4. Phosphatidylglycerol transport via ABC system (n-C12:0, periplasm)
   ATP [cytosol] + H2O [cytosol] + Phosphatidylglycerol (didodecanoyl, n-C12:0) [cytosol] -> ADP [cytosol] + H+ [cytosol] + Phosphatidylglycerol (didodecanoyl, n-C12:0) [periplasm] + Phosphate [cytosol]
   Genes: E2348C_RS04820
   MetaNetX MNXR102516

5. Phosphatidylglycerol transport via ABC system (n-C14:0, periplasm)
   ATP [cytosol] + H2O [cytosol] + Phosphatidylglycerol (ditetradecanoyl, n-C14:0) [cytosol] -> ADP [cytosol] + H+ [cytosol] + Phosphatidylglycerol (ditetradecanoyl, n-C14:0) [periplasm] + Phosphate [cytosol]
   Genes: E2348C_RS04820
   MetaNetX MNXR102517

6. Phosphatidylglycerol transport via ABC system (n-C14:1, periplasm)
   ATP [cytosol] + H2O [cytosol] + Phosphatidylglycerol (ditetradec-7-enoyl, n-C14:1) [cytosol] -> ADP [cytosol] + H+ [cytosol] + Phosphatidylglycerol (ditetradec-7-enoyl, n-C14:1) [periplasm] + Phosphate [cytosol]
   Genes: E2348C_RS04820
   MetaNetX MNXR102518

7. Phosphatidylglycerol transport via ABC system (n-C16:0, periplasm)
   ATP [cytosol] + H2O [cytosol] + Phosphatidylglycerol (dihexadecanoyl, n-C16:0) [cytosol] -> ADP [cytosol] + H+ [cytosol] + Phosphatidylglycerol (dihexadecanoyl, n-C16:0) [periplasm] + Phosphate [cytosol]
   Genes: E2348C_RS04820
   MetaNetX MNXR102519

8. Phosphatidylglycerol transport via ABC system (n-C16:1, periplasm)
   ATP [cytosol] + H2O [cytosol] + Phosphatidylglycerol (dihexadec-9-enoyl, n-C16:1) [cytosol] -> ADP [cytosol] + H+ [cytosol] + Phosphatidylglycerol (dihexadec-9-enoyl, n-C16:1) [periplasm] + Phosphate [cytosol]
   Genes: E2348C_RS04820
   MetaNetX MNXR102520

9. Phosphatidylglycerol transport via ABC system (n-C18:0, periplasm)
   ATP [cytosol] + H2O [cytosol] + Phosphatidylglycerol (dioctadecanoyl, n-C18:0) [cytosol] -> ADP [cytosol] + H+ [cytosol] + Phosphatidylglycerol (dioctadecanoyl, n-C18:0) [periplasm] + Phosphate [cytosol]
   Genes: E2348C_RS04820
   MetaNetX MNXR102521

10. Phosphatidylglycerol transport via ABC system (n-C18:1, periplasm)
   ATP [cytosol] + H2O [cytosol] + Phosphatidylglycerol (dioctadec-11-enoyl, n-C18:1) [cytosol] -> ADP [cytosol] + H+ [cytosol] + Phosphatidylglycerol (dioctadec-11-enoyl, n-C18:1) [periplasm] + Phosphate [cytosol]
   Genes: E2348C_RS04820
   MetaNetX MNXR102524

11. Phosphatidylglycerophosphate transport via ABC system (n-C12:0, periplasm)
   ATP [cytosol] + H2O [cytosol] + Phosphatidylglycerophosphate (didodecanoyl, n-C12:0) [cytosol] -> ADP [cytosol] + H+ [cytosol] + Phosphatidylglycerophosphate (didodecanoyl, n-C12:0) [periplasm] + Phosphate [cytosol]
   Genes: E2348C_RS04820
   MetaNetX MNXR102550

12. Phosphatidylglycerophosphate transport via ABC system (n-C16:1, periplasm)
   ATP [cytosol] + H2O [cytosol] + Phosphatidylglycerophosphate (dihexadec-9-enoyl, n-C16:1) [cytosol] -> ADP [cytosol] + H+ [cytosol] + Phosphatidylglycerophosphate (dihexadec-9-enoyl, n-C16:1) [periplasm] + Phosphate [cytosol]
   Genes: E2348C_RS04820
   MetaNetX MNXR102554

13. Phosphatidylglycerophosphate transport via ABC system (n-C18:0, periplasm)
   ATP [cytosol] + H2O [cytosol] + Phosphatidylglycerophosphate (dioctadecanoyl, n-C18:0) [cytosol] -> ADP [cytosol] + H+ [cytosol] + Phosphatidylglycerophosphate (dioctadecanoyl, n-C18:0) [periplasm] + Phosphate [cytosol]
   Genes: E2348C_RS04820
   MetaNetX MNXR102555

14. Phosphatidylglycerophosphate transport via ABC system (n-C14:0, periplasm)
   ATP [cytosol] + H2O [cytosol] + Phosphatidylglycerophosphate (ditetradecanoyl, n-C14:0) [cytosol] -> ADP [cytosol] + H+ [cytosol] + Phosphatidylglycerophosphate (ditetradecanoyl, n-C14:0) [periplasm] + Phosphate [cytosol]
   Genes: E2348C_RS04820
   MetaNetX MNXR102551

15. Phosphatidylglycerophosphate transport via ABC system (n-C14:1, periplasm)
   ATP [cytosol] + H2O [cytosol] + Phosphatidylglycerophosphate (ditetradec-7-enoyl, n-C14:1) [cytosol] -> ADP [cytosol] + H+ [cytosol] + Phosphatidylglycerophosphate (ditetradec-7-enoyl, n-C14:1) [periplasm] + Phosphate [cytosol]
   Genes: E2348C_RS04820
   MetaNetX MNXR102552

16. Phosphatidylglycerophosphate transport via ABC system (n-C16:0, periplasm)
   ATP [cytosol] + H2O [cytosol] + Phosphatidylglycerophosphate (dihexadecanoyl, n-C16:0) [cytosol] -> ADP [cytosol] + H+ [cytosol] + Phosphatidylglycerophosphate (dihexadecanoyl, n-C16:0) [periplasm] + Phosphate [cytosol]
   Genes: E2348C_RS04820
   MetaNetX MNXR102553

17. 1,2 diacylglycerol transport via flipping (periplasm to cytoplasm, n-C12:0)
   1,2-Diacyl-sn-glycerol (didodecanoyl, n-C12:0) [periplasm] -> 1,2-Diacyl-sn-glycerol (didodecanoyl, n-C12:0) [cytosol]
   MetaNetX MNXR94675

18. 1,2 diacylglycerol transport via flipping (periplasm to cytoplasm, n-C14:0)
   1,2-Diacyl-sn-glycerol (ditetradecanoyl, n-C14:0) [periplasm] -> 1,2-Diacyl-sn-glycerol (ditetradecanoyl, n-C14:0) [cytosol]
   MetaNetX MNXR94676

19. 1,2 diacylglycerol transport via flipping (periplasm to cytoplasm, n-C14:1)
   1,2-Diacyl-sn-glycerol (ditetradec-7-enoyl, n-C14:1) [periplasm] -> 1,2-Diacyl-sn-glycerol (ditetradec-7-enoyl, n-C14:1) [cytosol]
   MetaNetX MNXR94677

20. 1,2 diacylglycerol transport via flipping (periplasm to cytoplasm, n-C16:0)
   1,2-Diacyl-sn-glycerol (dihexadecanoyl, n-C16:0) [periplasm] -> 1,2-Diacyl-sn-glycerol (dihexadecanoyl, n-C16:0) [cytosol]
   MetaNetX MNXR94678

21. 1,2 diacylglycerol transport via flipping (periplasm to cytoplasm, n-C16:1)
   1,2-Diacyl-sn-glycerol (dihexadec-9-enoyl, n-C16:1) [periplasm] -> 1,2-Diacyl-sn-glycerol (dihexadec-9-enoyl, n-C16:1) [cytosol]
   MetaNetX MNXR94679

22. 1,2 diacylglycerol transport via flipping (periplasm to cytoplasm, n-C18:0)
   1,2-Diacyl-sn-glycerol (dioctadecanoyl, n-C18:0) [periplasm] -> 1,2-Diacyl-sn-glycerol (dioctadecanoyl, n-C18:0) [cytosol]
   MetaNetX MNXR94680

23. 1,2 diacylglycerol transport via flipping (periplasm to cytoplasm, n-C18:1)
   1,2-Diacyl-sn-glycerol (dioctadec-11-enoyl, n-C18:1) [periplasm] -> 1,2-Diacyl-sn-glycerol (dioctadec-11-enoyl, n-C18:1) [cytosol]
   MetaNetX MNXR94681

24. (R)-Propane-1,2-diol facilitated transport (periplasm)
   (R)-Propane-1,2-diol [periplasm] <-> (R)-Propane-1,2-diol [cytosol]
   MetaNetX MNXR94683

25. (S)-Propane-1,2-diol facilitated transport (periplasm)
   (S)-Propane-1,2-diol [periplasm] <-> (S)-Propane-1,2-diol [cytosol]
   MetaNetX MNXR94684

26. 2,3-diaminopropionate transport in via proton symport
   2,3-diaminopropionate [periplasm] + H+ [periplasm] -> 2,3-diaminopropionate [cytosol] + H+ [cytosol]
   MetaNetX MNXR94727

27. 1,4-alpha-D-glucan transport via ABC system (periplasm)
   1,4-alpha-D-glucan [periplasm] + ATP [cytosol] + H2O [cytosol] -> 1,4-alpha-D-glucan [cytosol] + ADP [cytosol] + H+ [cytosol] + Phosphate [cytosol]
   Genes: E2348C_RS23420 and malF [E2348C_RS23415] and malG [E2348C_RS23410] and E2348C_RS23430
   MetaNetX MNXR94693

28. 2-Acyl-sn-glycero-3-phosphatidate (n-C12:0) transporter via facilitated diffusion (periplasm)
   2-dodecanoyl-sn-glycerol 3-phosphate [periplasm] -> 2-dodecanoyl-sn-glycerol 3-phosphate [cytosol]
   Genes: E2348C_RS16660
   MetaNetX MNXR94743

29. 2-Acyl-sn-glycero-3-phosphatidate (n-C14:0) transporter via facilitated diffusion (periplasm)
   2-tetradecanoyl-sn-glycerol 3-phosphate [periplasm] -> 2-tetradecanoyl-sn-glycerol 3-phosphate [cytosol]
   Genes: E2348C_RS16660
   MetaNetX MNXR94744

30. 2-Acyl-sn-glycero-3-phosphatidate (n-C14:1) transporter via facilitated diffusion (periplasm)
   2-tetradec-7-enoyl-sn-glycerol 3-phosphate [periplasm] -> 2-tetradec-7-enoyl-sn-glycerol 3-phosphate [cytosol]
   Genes: E2348C_RS16660
   MetaNetX MNXR94745

31. 2-Acyl-sn-glycero-3-phosphatidate (n-C16:0) transporter via facilitated diffusion (periplasm)
   2-hexadecanoyl-sn-glycerol 3-phosphate [periplasm] -> 2-hexadecanoyl-sn-glycerol 3-phosphate [cytosol]
   Genes: E2348C_RS16660
   MetaNetX MNXR94746

32. 2-Acyl-sn-glycero-3-phosphatidate (n-C16:1) transporter via facilitated diffusion (periplasm)
   2-hexadec-9-enoyl-sn-glycerol 3-phosphate [periplasm] -> 2-hexadec-9-enoyl-sn-glycerol 3-phosphate [cytosol]
   Genes: E2348C_RS16660
   MetaNetX MNXR94747

33. 3-hydroxypropionate transport via proton symport (periplasm)
   3-Hydroxypropanoate [cytosol] + H+ [cytosol] -> 3-Hydroxypropanoate [periplasm] + H+ [periplasm]
   MetaNetX MNXR94905

34. 2-Acyl-sn-glycero-3-phosphatidate (n-C18:0) transporter via facilitated diffusion (periplasm)
   2-octadecanoyl-sn-glycerol 3-phosphate [periplasm] -> 2-octadecanoyl-sn-glycerol 3-phosphate [cytosol]
   Genes: E2348C_RS16660
   MetaNetX MNXR94748

35. 2-Acyl-sn-glycero-3-phosphatidate (n-C18:1) transporter via facilitated diffusion (periplasm)
   2-octadec-11-enoyl-sn-glycerol 3-phosphate [periplasm] -> 2-octadec-11-enoyl-sn-glycerol 3-phosphate [cytosol]
   Genes: E2348C_RS16660
   MetaNetX MNXR94749

36. 2-Acyl-sn-glycero-3-phosphoethanolamine (n-C12:0) transporter via facilitated diffusion (periplasm)
   2-Acyl-sn-glycero-3-phosphoethanolamine (n-C12:0) [periplasm] -> 2-Acyl-sn-glycero-3-phosphoethanolamine (n-C12:0) [cytosol]
   Genes: E2348C_RS16660
   MetaNetX MNXR94750

37. 2-Acyl-sn-glycero-3-phosphoethanolamine (n-C14:0) transporter via facilitated diffusion (periplasm)
   2-Acyl-sn-glycero-3-phosphoethanolamine (n-C14:0) [periplasm] -> 2-Acyl-sn-glycero-3-phosphoethanolamine (n-C14:0) [cytosol]
   Genes: E2348C_RS16660
   MetaNetX MNXR94751

38. 2-Acyl-sn-glycero-3-phosphoethanolamine (n-C14:1) transporter via facilitated diffusion (periplasm)
   2-Acyl-sn-glycero-3-phosphoethanolamine (n-C14:1) [periplasm] -> 2-Acyl-sn-glycero-3-phosphoethanolamine (n-C14:1) [cytosol]
   Genes: E2348C_RS16660
   MetaNetX MNXR94752

39. 2-Acyl-sn-glycero-3-phosphoethanolamine (n-C16:0) transporter via facilitated diffusion (periplasm)
   2-Acyl-sn-glycero-3-phosphoethanolamine (n-C16:0) [periplasm] -> 2-Acyl-sn-glycero-3-phosphoethanolamine (n-C16:0) [cytosol]
   Genes: E2348C_RS16660
   MetaNetX MNXR94753

40. 5-Methylthio-D-ribose transport via proton symport (periplasm)
   5-Methylthio-D-ribose [cytosol] + H+ [cytosol] -> 5-Methylthio-D-ribose [periplasm] + H+ [periplasm]
   MetaNetX MNXR95090

41. Acetaldehyde reversible transport (periplasm)
   Acetaldehyde [periplasm] <-> Acetaldehyde [cytosol]
   Genes: none (spontaneous)
   MetaNetX MNXR95212

42. N-Acetyl-D-glucosamine transport via PEP:Pyr PTS  (periplasm)
   N-Acetyl-D-glucosamine [periplasm] + Phosphoenolpyruvate [cytosol] -> N-Acetyl-D-glucosamine 6-phosphate [cytosol] + Pyruvate [cytosol]
   Genes: (E2348C_RS13975 and E2348C_RS06360 and E2348C_RS13965 and E2348C_RS13970) or (E2348C_RS02975 and E2348C_RS13965 and E2348C_RS13970)
   MetaNetX MNXR95253

43. Pyruvate reversible transport via proton symport (periplasm)
   H+ [periplasm] + Pyruvate [periplasm] <-> H+ [cytosol] + Pyruvate [cytosol]
   MetaNetX MNXR103385

44. N-acetyl-D-mannosamine transport via PTS  (periplasm)
   N-Acetyl-D-mannosamine [periplasm] + Phosphoenolpyruvate [cytosol] -> N-Acetyl-D-mannosamine 6-phosphate [cytosol] + Pyruvate [cytosol]
   Genes: E2348C_RS10370 and E2348C_RS10375 and E2348C_RS10380 and E2348C_RS13965 and E2348C_RS13970
   MetaNetX MNXR95275

45. N-acetylmuramate transport via PEP:Pyr PTS (periplasm)
   N-Acetylmuramate [periplasm] + Phosphoenolpyruvate [cytosol] -> N-acetylmuramate 6-phosphate [cytosol] + Pyruvate [cytosol]
   Genes: E2348C_RS13975 and E2348C_RS14035 and E2348C_RS13965 and E2348C_RS13970
   MetaNetX MNXR95278

46. N-acetylneuraminate proton symport (periplasm)
   N-Acetylneuraminate [periplasm] + H+ [periplasm] -> N-Acetylneuraminate [cytosol] + H+ [cytosol]
   Genes: E2348C_RS18750
   Rhea 28990, 28989; MetaNetX MNXR95291

47. Acetate reversible transport via proton symport (periplasm)
   Acetate [periplasm] + H+ [periplasm] <-> Acetate [cytosol] + H+ [cytosol]
   MetaNetX MNXR95429

48. O-Acetyl-L-serine export via facilitated transport
   O-Acetyl-L-serine [cytosol] -> O-Acetyl-L-serine [periplasm]
   Genes: E2348C_RS08860
   Rhea 29659, 29660; MetaNetX MNXR95416

49. Na+/Acetate symport (periplasm)
   Acetate [periplasm] + Sodium [periplasm] -> Acetate [cytosol] + Sodium [cytosol]
   Genes: E2348C_RS23630
   MetaNetX MNXR95430

50. L-alanine transport in via proton symport (periplasm)
   L-Alanine [periplasm] + H+ [periplasm] <-> L-Alanine [cytosol] + H+ [cytosol]
   Rhea 29446, 29444; MetaNetX MNXR95704

51. Adenine transport via proton symport (reversible) (periplasm)
   Adenine [periplasm] + H+ [periplasm] <-> Adenine [cytosol] + H+ [cytosol]
   Genes: E2348C_RS21005 or E2348C_RS21325
   Rhea 28722, 28720; MetaNetX MNXR95446

52. Adenosine transport in via proton symport (periplasm)
   Adenosine [periplasm] + H+ [periplasm] -> Adenosine [cytosol] + H+ [cytosol]
   Genes: E2348C_RS17245 or E2348C_RS13850
   Rhea 29988, 29990; MetaNetX MNXR95461

53. Adenosine transport in via proton symport (periplasm)
   Adenosine [periplasm] + H+ [periplasm] <-> Adenosine [cytosol] + H+ [cytosol]
   Genes: E2348C_RS13915
   Rhea 29988, 29990; MetaNetX MNXR95461

54. Adenosylcobalamin transport via ABC system (periplasm)
   Adenosylcobalamin [periplasm] + ATP [cytosol] + H2O [cytosol] -> Adenosylcobalamin [cytosol] + ADP [cytosol] + H+ [cytosol] + Phosphate [cytosol]
   Genes: E2348C_RS09605 and E2348C_RS09595 and E2348C_RS00850
   MetaNetX MNXR95471

55. 2-oxoglutarate reversible transport via symport (periplasm)
   2-Oxoglutarate [periplasm] + H+ [periplasm] <-> 2-Oxoglutarate [cytosol] + H+ [cytosol]
   Genes: E2348C_RS15345
   Rhea 29011, 29013; MetaNetX MNXR95661

56. D-alanyl-D-alanine (DalaDala) transport via ABC system (periplasm)
   D-Alanyl-D-alanine [periplasm] + ATP [cytosol] + H2O [cytosol] -> ADP [cytosol] + D-Alanyl-D-alanine [cytosol] + H+ [cytosol] + Phosphate [cytosol]
   Genes: E2348C_RS20355 and E2348C_RS20345 and E2348C_RS20340 and E2348C_RS20335 and E2348C_RS20330
   MetaNetX MNXR95677

57. L-alanine transport via ABC system (periplasm)
   L-Alanine [periplasm] + ATP [cytosol] + H2O [cytosol] -> ADP [cytosol] + L-Alanine [cytosol] + H+ [cytosol] + Phosphate [cytosol]
   Genes: livF [E2348C_RS19825] and E2348C_RS19830 and E2348C_RS19840 and E2348C_RS19860 and E2348C_RS19835
   MetaNetX MNXR95703

58. L-alanine transport in via proton symport (periplasm)
   L-Alanine [periplasm] + H+ [periplasm] -> L-Alanine [cytosol] + H+ [cytosol]
   Genes: E2348C_RS24435
   Rhea 29446, 29444; MetaNetX MNXR95704

59. L-alanine transport in via sodium symport (periplasm)
   L-Alanine [periplasm] + Sodium [periplasm] -> L-Alanine [cytosol] + Sodium [cytosol]
   Genes: E2348C_RS00040
   Rhea 29286, 29283; MetaNetX MNXR95692

60. Allantoin transport in via proton symport (periplasm)
   Allantoin [periplasm] + H+ [periplasm] <-> Allantoin [cytosol] + H+ [cytosol]
   Genes: E2348C_RS02330
   MetaNetX MNXR95770

61. D-allose transport via ABC system (periplasm)
   D-Allose [periplasm] + ATP [cytosol] + H2O [cytosol] -> ADP [cytosol] + D-Allose [cytosol] + H+ [cytosol] + Phosphate [cytosol]
   Genes: E2348C_RS23765 and E2348C_RS23770 and E2348C_RS23760
   MetaNetX MNXR95775

62. L-asparagine transport via ABC system (periplasm)
   L-Asparagine [periplasm] + ATP [cytosol] + H2O [cytosol] -> ADP [cytosol] + L-Asparagine [cytosol] + H+ [cytosol] + Phosphate [cytosol]
   MetaNetX MNXR96065

63. L-asparagine reversible transport via proton symport (periplasm)
   L-Asparagine [periplasm] + H+ [periplasm] <-> L-Asparagine [cytosol] + H+ [cytosol]
   Genes: E2348C_RS08495
   MetaNetX MNXR96066

64. Beta-alanine transport in via proton symport (periplasm)
   Beta-Alanine [periplasm] + H+ [periplasm] -> Beta-Alanine [cytosol] + H+ [cytosol]
   Genes: E2348C_RS24435
   Rhea 29460, 29459; MetaNetX MNXR96212

65. L-aspartate transport in via proton symport (periplasm)
   L-Aspartate [periplasm] + H+ [periplasm] <-> L-Aspartate [cytosol] + H+ [cytosol]
   MetaNetX MNXR96106

66. Biotin transport via proton symport (periplasm)
   Biotin [periplasm] + H+ [periplasm] -> Biotin [cytosol] + H+ [cytosol]
   MetaNetX MNXR96334

67. L-ascorbate transport via PEP:Pyr PTS (periplasm)
   L-Ascorbate [periplasm] + Phosphoenolpyruvate [cytosol] -> L-ascorbate-6-phosphate [cytosol] + Pyruvate [cytosol]
   Genes: E2348C_RS13965 and E2348C_RS13970 and E2348C_RS24320 and E2348C_RS24315 and E2348C_RS24310
   MetaNetX MNXR138069

68. Butyrate transport via proton symport, reversible (periplasm)
   Butyrate (n-C4:0) [periplasm] + H+ [periplasm] <-> Butyrate (n-C4:0) [cytosol] + H+ [cytosol]
   Genes: E2348C_RS12700
   MetaNetX MNXR96353

69. Aspartate transport via proton symport (2 H) (periplasm)
   L-Aspartate [periplasm] + 2 H+ [periplasm] -> L-Aspartate [cytosol] + 2 H+ [cytosol]
   Genes: E2348C_RS20235
   Rhea 29288, 29289; MetaNetX MNXR96104

70. L-aspartate transport in via proton symport (periplasm)
   L-Aspartate [periplasm] + H+ [periplasm] -> L-Aspartate [cytosol] + H+ [cytosol]
   Genes: E2348C_RS23680
   MetaNetX MNXR96106

71. Arbutin transport via PEP:Pyr PTS (periplasm)
   Arbutin [periplasm] + Phosphoenolpyruvate [cytosol] -> Arbutin 6-phosphate [cytosol] + Pyruvate [cytosol]
   Genes: E2348C_RS21615 and E2348C_RS13965 and E2348C_RS13970
   Rhea 34944, 34945; MetaNetX MNXR95932

72. L-aspartate transport via ABC system (periplasm), EC 3.6.3.21
   L-Aspartate [periplasm] + ATP [cytosol] + H2O [cytosol] -> ADP [cytosol] + L-Aspartate [cytosol] + H+ [cytosol] + Phosphate [cytosol]
   Genes: E2348C_RS02880 and E2348C_RS02875 and E2348C_RS02870 and artP [E2348C_RS02865]
   Rhea 29039, 29040; MetaNetX MNXR96103

73. L-asparate transport via proton symport (3 H) (periplasm)
   L-Aspartate [periplasm] + 3 H+ [periplasm] -> L-Aspartate [cytosol] + 3 H+ [cytosol]
   Genes: E2348C_RS24035 or E2348C_RS23945
   MetaNetX MNXR96105

74. Aerobactin transport via ABC system (periplasm)
   Aerobactin [periplasm] + ATP [cytosol] + H2O [cytosol] -> ADP [cytosol] + Aerobactin [cytosol] + H+ [cytosol] + Phosphate [cytosol]
   Genes: E2348C_RS00825 and E2348C_RS00815 and E2348C_RS00820
   MetaNetX MNXR95927

75. Chitobiose transport via PEP:Pyr PTS (periplasm)
   N,N'-diacetylchitobiose [periplasm] + Phosphoenolpyruvate [cytosol] -> Diacetylchitobiose-6-phosphate [cytosol] + Pyruvate [cytosol]
   Genes: E2348C_RS13970
   MetaNetX MNXR138170

76. Cobinamide transport via ABC system (uptake, periplasm), EC 3.6.3.33
   ATP [cytosol] + Cobinamide [periplasm] + H2O [cytosol] -> ADP [cytosol] + Cobinamide [cytosol] + H+ [cytosol] + Phosphate [cytosol]
   Genes: E2348C_RS09605 and E2348C_RS09595 and E2348C_RS00850
   MetaNetX MNXR96467

77. Cob(1)alamin transport via ABC system (periplasm), EC 3.6.3.33
   ATP [cytosol] + Cob(I)alamin [periplasm] + H2O [cytosol] -> ADP [cytosol] + Cob(I)alamin [cytosol] + H+ [cytosol] + Phosphate [cytosol]
   Genes: E2348C_RS09605 and E2348C_RS09595 and E2348C_RS00850
   MetaNetX MNXR96471

78. Cytidine transport in via proton symport (periplasm)
   Cytidine [periplasm] + H+ [periplasm] -> Cytidine [cytosol] + H+ [cytosol]
   Genes: E2348C_RS13850 or E2348C_RS17245
   Rhea 29986, 29984; MetaNetX MNXR97044

79. Cytidine transport in via proton symport (periplasm)
   Cytidine [periplasm] + H+ [periplasm] <-> Cytidine [cytosol] + H+ [cytosol]
   Genes: E2348C_RS13915
   Rhea 29986, 29984; MetaNetX MNXR97044

80. D-cysteine uptake via ABC system (periplasm)
   ATP [cytosol] + D-Cysteine [periplasm] + H2O [cytosol] -> ADP [cytosol] + D-Cysteine [cytosol] + H+ [cytosol] + Phosphate [cytosol]
   MetaNetX MNXR96996

81. L-carnitine outward transport (H+ antiport)
   L-Carnitine [periplasm] + H+ [periplasm] <-> L-Carnitine [cytosol] + H+ [cytosol]
   Genes: E2348C_RS23880
   MetaNetX MNXR96907

82. Coprogen transport via ABC system (periplasm)
   ATP [cytosol] + Coprogen [periplasm] + H2O [cytosol] -> ADP [cytosol] + Coprogen [cytosol] + H+ [cytosol] + Phosphate [cytosol]
   Genes: E2348C_RS00825 and E2348C_RS00815 and E2348C_RS00820
   MetaNetX MNXR96873

83. CO2 transporter via diffusion (periplasm)
   CO2 [periplasm] <-> CO2 [cytosol]
   Genes: none (spontaneous)
   MetaNetX MNXR96810

84. Carnitine/butyrobetaine antiporter (periplasm)
   L-Carnitine [periplasm] + Gamma-butyrobetaine [cytosol] -> L-Carnitine [cytosol] + Gamma-butyrobetaine [periplasm]
   Genes: E2348C_RS00215
   Rhea 29427, 29430; MetaNetX MNXR96908

85. L-Cysteinylglycine (Cys-Gly) transport via ABC system (periplasm)
   ATP [cytosol] + Cys Gly [periplasm] + H2O [cytosol] -> ADP [cytosol] + Cys Gly [cytosol] + H+ [cytosol] + Phosphate [cytosol]
   Genes: E2348C_RS20355 and E2348C_RS20345 and E2348C_RS20340 and E2348C_RS20335 and E2348C_RS20330
   MetaNetX MNXR96656

86. Cytosine transport in via proton symport (periplasm)
   Cytosine [periplasm] + H+ [periplasm] -> Cytosine [cytosol] + H+ [cytosol]
   Genes: E2348C_RS01555
   Rhea 29937, 29935; MetaNetX MNXR96929

87. Butanesulfonate transport via ABC system (periplasm)
   ATP [cytosol] + Butanesulfonate [periplasm] + H2O [cytosol] -> ADP [cytosol] + Butanesulfonate [cytosol] + H+ [cytosol] + Phosphate [cytosol]
   Genes: (E2348C_RS04935 and E2348C_RS04920 and ssuC [E2348C_RS04925]) or (E2348C_RS01605 and tauB [E2348C_RS01610] and E2348C_RS01615)
   MetaNetX MNXR96350

88. L-carnitine transport via ABC system (periplasm)
   ATP [cytosol] + L-Carnitine [periplasm] + H2O [cytosol] -> ADP [cytosol] + L-Carnitine [cytosol] + H+ [cytosol] + Phosphate [cytosol]
   Genes: E2348C_RS15760 and E2348C_RS15765 and E2348C_RS15770
   Rhea 38719, 38722; MetaNetX MNXR96905

89. Crotonobetaine transport via ABC system (periplasm)
   ATP [cytosol] + Crotonobetaine [periplasm] + H2O [cytosol] -> ADP [cytosol] + Crotonobetaine [cytosol] + H+ [cytosol] + Phosphate [cytosol]
   Genes: E2348C_RS15760 and E2348C_RS15765 and E2348C_RS15770
   MetaNetX MNXR96938

90. Cronobetaine outward transport (H+ antiport)
   Crotonobetaine [periplasm] + H+ [periplasm] <-> Crotonobetaine [cytosol] + H+ [cytosol]
   Genes: E2348C_RS23880
   MetaNetX MNXR96939

91. Deoxyadenosine transport in via proton symport (periplasm)
   Deoxyadenosine [periplasm] + H+ [periplasm] -> Deoxyadenosine [cytosol] + H+ [cytosol]
   Genes: E2348C_RS17245 or E2348C_RS13850
   Rhea 29982, 29979; MetaNetX MNXR97080

92. M-diaminopimelic acid ABC transport (periplasm)
   Meso-2,6-Diaminoheptanedioate [periplasm] + ATP [cytosol] + H2O [cytosol] -> Meso-2,6-Diaminoheptanedioate [cytosol] + ADP [cytosol] + H+ [cytosol] + Phosphate [cytosol]
   MetaNetX MNXR97146

93. Deoxyinosine transport in via proton symport (periplasm)
   Deoxyinosine [periplasm] + H+ [periplasm] -> Deoxyinosine [cytosol] + H+ [cytosol]
   Genes: E2348C_RS17245
   Rhea 29971, 29972; MetaNetX MNXR97465

94. Deoxyguanosine transport in via proton symport (periplasm)
   Deoxyguanosine [periplasm] + H+ [periplasm] -> Deoxyguanosine [cytosol] + H+ [cytosol]
   Genes: E2348C_RS17245
   MetaNetX MNXR97325

95. Deoxycytidine transport in via proton symport (periplasm)
   Deoxycytidine [periplasm] + H+ [periplasm] -> Deoxycytidine [cytosol] + H+ [cytosol]
   Genes: E2348C_RS13850 or E2348C_RS17245
   Rhea 29975, 29976; MetaNetX MNXR97209

96. Dihydroxyacetone transport via facilitated diffusion (periplasm)
   Dihydroxyacetone [periplasm] <-> Dihydroxyacetone [cytosol]
   MetaNetX MNXR97367

97. D-serine transport in via proton symport (periplasm)
   H+ [periplasm] + D-Serine [periplasm] -> H+ [cytosol] + D-Serine [cytosol]
   Genes: E2348C_RS24435
   MetaNetX MNXR97798

98. D-alanine transport in via proton symport (periplasm)
   D-Alanine [periplasm] + H+ [periplasm] -> D-Alanine [cytosol] + H+ [cytosol]
   Genes: E2348C_RS24435
   Rhea 28903, 28904; MetaNetX MNXR97135

99. Dimethyl sulfoxide transport via diffusion (periplasm)
   Dimethyl sulfoxide [periplasm] <-> Dimethyl sulfoxide [cytosol]
   Genes: none (spontaneous)
   Rhea 29700, 29701; MetaNetX MNXR97533

100. D-lactate transport via proton symport (periplasm)
   H+ [periplasm] + D-Lactate [periplasm] <-> H+ [cytosol] + D-Lactate [cytosol]
   Genes: E2348C_RS17470
   MetaNetX MNXR97838

101. 2-dehydro-3-deoxy-D-gluconate transport via proton symport, reversible (periplasm)
   2-Dehydro-3-deoxy-D-gluconate [periplasm] + H+ [periplasm] <-> 2-Dehydro-3-deoxy-D-gluconate [cytosol] + H+ [cytosol]
   Genes: E2348C_RS22645
   Rhea 29945, 29943; MetaNetX MNXR138207

102. Deoxyuridine transport in via proton symport (periplasm)
   Deoxyuridine [periplasm] + H+ [periplasm] -> Deoxyuridine [cytosol] + H+ [cytosol]
   Genes: E2348C_RS17245 or E2348C_RS13850
   Rhea 29970, 29969; MetaNetX MNXR97820

103. Ethanolamine transport in via proton symport
   Ethanolamine [periplasm] + H+ [periplasm] -> Ethanolamine [cytosol] + H+ [cytosol]
   MetaNetX MNXR97975

104. Ethanesulfonate transport via ABC system (periplasm)
   ATP [cytosol] + Ethanesulfonate [periplasm] + H2O [cytosol] -> ADP [cytosol] + Ethanesulfonate [cytosol] + H+ [cytosol] + Phosphate [cytosol]
   Genes: E2348C_RS04935 and E2348C_RS04920 and ssuC [E2348C_RS04925]
   MetaNetX MNXR97977

105. Ethanol reversible transport via diffusion (periplasm)
   Ethanol [periplasm] <-> Ethanol [cytosol]
   Genes: none (spontaneous)
   Rhea 35269, 35267; MetaNetX MNXR97980

106. Formaldehyde transport via diffusion (periplasm)
   Formaldehyde [periplasm] <-> Formaldehyde [cytosol]
   Genes: none (spontaneous)
   MetaNetX MNXR99238

107. Fructose-6-phosphate transport via phosphate antiport (periplasm)
   D-Fructose 6-phosphate [periplasm] + 2 Phosphate [cytosol] -> D-Fructose 6-phosphate [cytosol] + 2 Phosphate [periplasm]
   Genes: E2348C_RS21335
   MetaNetX MNXR99079

108. Choline transport via proton symport (periplasm)
   Choline [periplasm] + H+ [periplasm] -> Choline [cytosol] + H+ [cytosol]
   Genes: E2348C_RS01450
   Rhea 28843, 28845; MetaNetX MNXR96692

Subsystem: Transport, Inner Membrane